# Alisertib sodium (USAN)
KEGG drug D10086
Also called: Alisertib sodium hydrate

## Properties
- Formula: C27H19ClFN4O4. Na. H2O
- Exact mass: 558.1082
- Mol weight: 558.92

## Efficacy
- Antineoplastic, Serine/threonine kinase inhibitor

## Targets
- AURKA

## Classification
- Target-based classification of drugs > Protein kinases > Serine/threonine kinases > AGC group > AURKA

## Comment
- Chemical structure group: DG01855

## Cross-references
- CAS: 1208255-63-3
- PubChem: 135626805
- LigandBox: D10086
